5-phospho-alpha-D-ribose 1-diphosphate biosynthesis in Listeria monocytogenes serotype 4b (strain F2365)

Class: Metabolic intermediate biosynthesis

Sub-pathway: 5-phospho-alpha-D-ribose 1-diphosphate from D-ribose 5-phosphate (route I)
Step 1 of 1: Ribose-phosphate pyrophosphokinase 1, gene prs1 (LMOf2365_0210), UniProt Q724L4, EC 2.7.6.1
  D-ribose 5-phosphate + ATP = 5-phospho-alpha-D-ribose 1-diphosphate + AMP + H(+) [RHEA:15609]
  Cofactors: Mg(2+)
  Location: Cytoplasm
  Function: Involved in the biosynthesis of the central metabolite phospho-alpha-D-ribosyl-1-pyrophosphate (PRPP) via the transfer of pyrophosphoryl group from ATP to 1-hydroxyl of ribose-5-phosphate (Rib-5-P).
  Evidence for the pathway: by sequence model
Step 1 of 1: Putative ribose-phosphate pyrophosphokinase 2, gene prs2 (LMOf2365_0538), UniProt Q723E1, EC 2.7.6.1
  D-ribose 5-phosphate + ATP = 5-phospho-alpha-D-ribose 1-diphosphate + AMP + H(+) [RHEA:15609]
  Cofactors: Mg(2+)
  Location: Cytoplasm
  Evidence for the pathway: by sequence model
